Small TIM chaperone complex (TIMM9, TIMM10, TIMM10B), mitochondrial
Homo sapiens, CORUM

Upon translocation through the TOM complex, the precursor protein is bound by the small TIM chaperone complexes that maintain the precursor in an import-competent state, by preventing aggregation of the hydrophobic transmembrane segments. The precursor is then shuttled across the aqueous intermembrane space to the TIM22 complex for insertion into the inner mitochondrial membrane. Humans have two isoforms of TIM10, TIM10A and TIM10B. TIM10A, like its yeast counterpart, forms a hexameric complex with TIM9 and is herein referred to simply as TIM10. In contrast, TIM10B remains constitutively associated with the core TIM22 complex and so it was proposed to be the functional human homolog of the yeast Tim12 protein, the docking site for the small TIM chaperone complex.

Synonyms: Small TIM chaperone complex (TIM9, TIM10A, TIM10B), mitochondrial
Functions: mitochondrial intermembrane space; mitochondrial transport; mitochondrial intermembrane space protein transporter complex
Cell line: HEK293T mitochondria
Purification: far western blotting; mass spectrometry studies of complexes
Reference: PMID 33125709

Subunits (3):
- TIMM10 (translocase of inner mitochondrial membrane 10): Mitochondrial import inner membrane translocase subunit Tim10; 3 copies
- TIMM10B (translocase of inner mitochondrial membrane 10B): Mitochondrial import inner membrane translocase subunit Tim10 B
- TIMM9 (translocase of inner mitochondrial membrane 9): Mitochondrial import inner membrane translocase subunit Tim9; 3 copies
